Pathway figure: Biosynthetic pathway of flavonoids in the leaves of Perilla frutescens
Paper: Pharmacological effects, classification, genetic and molecular studies of different chemotypes essential oil of Perilla frutescens (L.) Britt.: A review. Wei Wei, et al. J Pharm Anal. 2026 May;16(5). PMC13226808, F2

Caption: Biosynthetic pathway of flavonoids in the leaves of Perilla frutescens. The purple background indicates the anthocyanin biosynthetic pathway; red denotes the genes that have been identified in P. frutescens. PAL: phenylalanine ammonia-lyase; C4H: cinnamate 4-hydroxylase; 4CL: 4-coumarate-CoA ligase; CHS: chalcone synthase; CHI: chalcone isomerase; FSII: flavone synthase II; F3H: flavanone 3-hydroxylase; F3′H: flavonoid 3′-hydroxylase; DFR: dihydroflavonol-4 reductase; ANS: anthocyanidin synthase; 3-GT: flavonoid 3-O-glucosyltransferase; AAT: anthocyanin acyltransferase; 5-GT: anthocyanin 5-O-glucosyltransferase; MAT: malonyl-CoA: ACP transcasylase. By Figdraw.com
